Ortholog: ESX secretion system protein EccA
KEGG ortholog K27084
Symbol: eccA

[Genes in model organisms]
* Mycobacterium tuberculosis H37Rv: eccA3, eccA5, eccA1, eccA2
